Nitrogen fixation

A scenario is the conversion of a defined substrate into a defined product. Each reaction list is pooled over the scenarios named above it and their alternative paths, so a single conversion may use only some of its reactions.

Scenario: Nitrogen to Ammonia
  16 H2O + 16 ATP + N2 + 8 Reducedferredoxin <=> 16 ADP + 16 Phosphate + 2 NH3 + 6 H+ + 8 Oxidizedferredoxin + H2 (EC 1.18.6.1)